EC 2.7.4.1: polyphosphate kinase (BRENDA) (part 4 of 6)
Reaction: ATP + (Phosphate)n = ADP + (phosphate)n+1

Mittal, P.; Karthikeyan, S.; Chakraborti, P.K. Amino acids involved in polyphosphate synthesis and its mobilization are distinct in polyphosphate kinase-1 from Mycobacterium tuberculosis (2011), PLoS ONE, 6, e27398.
Organisms: Mycobacterium tuberculosis
Purification: Ni-NTA column chromatography
Names used: polyphosphate kinase-1 (isoform); polyphosphate kinase-2 (isoform); PPK1 (isoform); PPK2 (isoform)

Restiawaty, E.; Iwasa, Y.; Maya, S.; Honda, K.; Omasa, T.; Hirota, R.; Kuroda, A.; Ohtake, H. Feasibility of thermophilic adenosine triphosphate-regeneration system using Thermus thermophilus polyphosphate kinase (2011), Process Biochem., 46, 1747-1752.
Organisms: Thermus thermophilus
Substrates and products: ADP + (phosphate)n <=> ATP + (phosphate)n-1
pH optimum: 7
Temperature optimum: 70 °C
Thermal stability: 70 °C (more than 80% of enzyme activity is retained in the heated cells after incubation for at least 40 min at 70°C)
Cloning: expressed in Escherichia coli Rosetta2 (DE3) pLysS cells
Names used: PPK

Tumlirsch, T.; Sznajder, A.; Jendrossek, D. Formation of polyphosphate by polyphosphate kinases and its relationship to poly(3-hydroxybutyrate) accumulation in Ralstonia eutropha strain H16 (2015), Appl. Environ. Microbiol., 81, 8277-8293.
Organisms: Cupriavidus necator, Cupriavidus necator H16 / ATCC 23440 / NCIB 10442 / S-10-1
Protein: ppk2 (Q0K2G4), ppk (Q0K8Z5), H16_A1979 (Q0KA91), H16_A1271 (Q0KC60), H16_A1212 (Q0KCB8), H16_A0997 (Q0KCY1), H16_A0226 (Q0KF43) (ppk2 (Q0K2G4): gene ppk2 or ppk1b or H16_B1019; ppk (Q0K8Z5): i.e. Cupriavidus necator, gene ppk1 or H16_A2437; H16_A1979 (Q0KA91): gene ppk2e or H16_A1979; H16_A1271 (Q0KC60): gene ppk2d or H16_A1271; H16_A1212 (Q0KCB8): gene ppk2c or H16_A1212; H16_A0997 (Q0KCY1): gene ppk2b or H16_A0997; H16_A0226 (Q0KF43): gene ppk2a or H16_A0226) [Cupriavidus necator, Cupriavidus necator H16 / ATCC 23440 / NCIB 10442 / S-10-1]
Natural substrates and products: ATP + (phosphate)n -> ADP + (phosphate)n+1 [Cupriavidus necator, Cupriavidus necator H16 / ATCC 23440 / NCIB 10442 / S-10-1]
Function: metabolism (identification of a protein PhaX as a putative link between poly(3-hydroxybutyrate) and polyphospate metabolism, the A2274 (phaX) gene product is annotated as a hypothetical putative phosphate transport regulator, regulation, overview. Polyphosphate granules in Ralstonia eutropha are often located in the neighborhood of polyhydroxybutyrate granules if both biopolymers are present simultaneously) [Cupriavidus necator]
Localisation: cytoplasm [Cupriavidus necator]; the enzyme is located near one cell pole apart from polyphosphate granules [Cupriavidus necator]; the isozyme is located in polyphosphate granules [Cupriavidus necator]; soluble [Cupriavidus necator]
Variants: construction of a chromosomal deletion strain of the enzyme, formation of polyphosphate and poly(3-hydroxybutyrate) granules in Ralstonia eutropha mutants during growth on NB-gluconate medium, overview [Cupriavidus necator]
Subunits: x * 36200, about, sequence calculation [Cupriavidus necator]; x * 30700, about, sequence calculation [Cupriavidus necator]; x * 31100, about, sequence calculation [Cupriavidus necator]; x * 33900, about, sequence calculation [Cupriavidus necator]; x * 42100, about, sequence calculation [Cupriavidus necator]; x * 78200, about, sequence calculation [Cupriavidus necator]; x * 79600, about, sequence calculation [Cupriavidus necator]; proteome analysis of PPK motif proteins, overview [Cupriavidus necator]
Molecular weight: 30700 Da [Cupriavidus necator]; 31100 Da [Cupriavidus necator]; 33900 Da [Cupriavidus necator]; 36200 Da (x * 36200, about, sequence calculation) [Cupriavidus necator]; 42100 Da [Cupriavidus necator]; 78200 Da [Cupriavidus necator]; 79600 Da [Cupriavidus necator]
pI: 5.8 (sequence calculation) [Cupriavidus necator]; 5.9 (sequence calculation) [Cupriavidus necator]; 6.7 (sequence calculation) [Cupriavidus necator]; 7.8 (sequence calculation) [Cupriavidus necator]; 9.1 (sequence calculation) [Cupriavidus necator]; 9.4 (sequence calculation) [Cupriavidus necator]; 9.6 (sequence calculation) [Cupriavidus necator]
Cloning: ppk1, DNA and amino acid sequence determination and analysis, recombinant expression of eYFP-tagged protein in Escherichia coli DELTAppk strain [Cupriavidus necator]; ppk1b, DNA and amino acid sequence determination and analysis, recombinant expression of eYFP-tagged protein in Escherichia coli DELTAppk strain [Cupriavidus necator]; ppk2a, DNA and amino acid sequence determination and analysis, recombinant expression of eYFP-tagged protein in Escherichia coli DELTAppk strain [Cupriavidus necator]; ppk2b, DNA and amino acid sequence determination and analysis, recombinant expression of eYFP-tagged protein in Escherichia coli DELTAppk strain [Cupriavidus necator]; ppk2c, DNA and amino acid sequence determination and analysis, recombinant expression of eYFP-tagged protein in Escherichia coli DELTAppk strain [Cupriavidus necator]; ppk2d, DNA and amino acid sequence determination and analysis, recombinant expression of eYFP-tagged protein in Escherichia coli DELTAppk strain [Cupriavidus necator]; ppk2e, DNA and amino acid sequence determination and analysis, recombinant expression of eYFP-tagged protein in Escherichia coli DELTAppk strain [Cupriavidus necator]
Names used: PPK1 [Cupriavidus necator]; PPK2 [Cupriavidus necator]; PPK2a [Cupriavidus necator]; PPK2B [Cupriavidus necator]; PPK2c [Cupriavidus necator]; PPK2d [Cupriavidus necator]; PPK2e [Cupriavidus necator]

Esnault, C.; Leiber, D.; Toffano-Nioche, C.; Tanfin, Z.; Virolle, M.J. Another example of enzymatic promiscuity: the polyphosphate kinase of Streptomyces lividans is endowed with phospholipase D activity (2016), Appl. Microbiol. Biotechnol., 101, 139-145.
Organisms: Streptomyces lividans
Natural substrates and products: the enzyme PPK from Streptomyces lividans also exhibits weak phospholipase D activity, EC 3.1.4.4, hydrolysing phosphatidylcholine, quantification of [3H]phosphatidic acid released from [3H]PC-labeled ELT3 cell membranes from phospholipase D-deficient cells, overview
Substrates and products: production of choline from hydrolysis of 1,2-dioleoyl-sn-glycero-3-phosphocholine in the presence of the Amplex Red reagent by enzyme PPK
Localisation: membrane
Names used: PPK

Batten, L.E.; Parnell, A.E.; Wells, N.J.; Murch, A.L.; Oyston, P.C.; Roach, P.L. Biochemical and structural characterization of polyphosphate kinase 2 from the intracellular pathogen Francisella tularensis (2016), Biosci. Rep., 36, e00294.
Organisms: Francisella tularensis subsp. tularensis
Protein: FTT_1564 (Q5NEQ5) (gene FTT1564)
Natural substrates and products: ADP + (phosphate)n <=> ATP + (phosphate)n-1
Substrates and products: ATP + (phosphate)n+1 <=> ADP + (phosphate)n; GDP + (phosphate)n <=> GTP + (phosphate)n-1; GTP + (phosphate)n+1 <=> GDP + (phosphate)n; the substrate specificity of FtPPK2 includes purine but not pyrimidine nucleotides. No activity with UDP and CDP as substrates. No formation of ADP or GDP from AMP or GMP
Metals and ions: Mg2+ (required, best at 10 mM); Mn2+ (required, best at 1 mM); lower optimal concentration for Mn2+ ions than Mg2+ ions
KM: Michalis-Menten steady state kinetic analysis of FtPPK2 substrate specificity, overview; 0.372 mM for ATP (pH 8.0, 37°C); 0.546 mM for ADP (pH 8.0, 37°C); 0.692 mM for GTP (pH 8.0, 37°C); 0.727 mM for GDP (pH 8.0, 37°C)
kcat: 1.46 s-1 for ATP (pH 8.0, 37°C); 2.77 s-1 for GTP (pH 8.0, 37°C); 3.17 s-1 for ADP (pH 8.0, 37°C); 3.69 s-1 for GDP (pH 8.0, 37°C)
kcat/KM: 3.92 mM-1 s-1 for ATP (pH 8.0, 37°C); 4.002 mM-1 s-1 for GTP (pH 8.0, 37°C); 5.075 mM-1 s-1 for GDP (pH 8.0, 37°C); 5.788 mM-1 s-1 for ADP (pH 8.0, 37°C)
Function: evolution (a polyphosphate kinase from the polyphosphate kinase 2 (PPK2) family. The enzyme structure consists of a six-stranded parallelbeta-sheet surrounded by 12 alpha-helices, with a high degree of similarity to other members of the PPK2 family and the thymidylate kinase superfamily); malfunction (the isogenic deletion mutant is defective for intracellular growth in macrophages and is attenuated in mice. The DELTAFTT1564 strain shows significantly increased sensitivity to a range of antibiotics in a manner independent of the mode of action of the antibiotic); a lid-loop and the conserved Walker A and B motifs are important for substrate binding and enzyme catalysis; physiological function (important role for polyphosphate in the virulence of Francisella)
Variants: construction of a DELTA FTT1564 enzyme gene deletion mutant strain
Subunits: the structure consists of a six-stranded parallel beta-sheet surrounded by 12 alpha-helices, with a high degree of similarity to other members of the PPK2 family and the thymidylate kinase superfamily
pH optimum: 8 (assay at)
pH range: maximal activity at pH 8.0, sharp drop-off in activity at pH 9
Temperature optimum: 37 °C (assay at)
Crystal structure: purified recombinant enzyme, X-ray diffraction structure determination and analysis at 2.23 A resolution, molecular replacement using the Sinorhizobium meliloti PPK2 structure (SMc02148, PDB ID 3CZQ) as a model
Cloning: gene FTT1564, sequence comparisons, recombinant expression of His6-tagged enzyme in Escherichia coli strain BL21 Rosetta pLysS (DE3)
Purification: recombinant His6-tagged enzyme from Escherichia coli strain BL21 Rosetta pLysS (DE3) by nickel affinity chromatography and gel filtration
Application: drug development (the enzym eis a target for inhibitor development)
Names used: polyphosphate kinase 2; PPK2

Achbergerova, L.; Nahalka, J. Degradation of polyphosphates by polyphosphate kinases from Ruegeria pomeroyi (2014), Biotechnol. Lett., 36, 2029-2035.
Organisms: Ruegeria pomeroyi, Ruegeria pomeroyi ATCC 700808
Protein: SPO1727 (Q5LSN8), ppk2 (Q5LU04), SPO0224 (Q5LX16) (SPO1727 (Q5LSN8): gene SPO1727, isozyme PPK2-1; ppk2 (Q5LU04): gene SPO1256, isozyme PPK2-2; SPO0224 (Q5LX16): gene SPO0224, isozyme PPK2-3) [Ruegeria pomeroyi, Ruegeria pomeroyi ATCC 700808]
Natural substrates and products: ADP + (phosphate)n -> ATP + (phosphate)n-1 [Ruegeria pomeroyi, Ruegeria pomeroyi ATCC 700808]; CDP + (phosphate)n -> CTP + (phosphate)n-1 [Ruegeria pomeroyi, Ruegeria pomeroyi ATCC 700808]; GDP + (phosphate)n -> GTP + (phosphate)n-1 [Ruegeria pomeroyi, Ruegeria pomeroyi ATCC 700808]; UDP + (phosphate)n -> UTP + (phosphate)n-1 [Ruegeria pomeroyi, Ruegeria pomeroyi ATCC 700808]
Substrates and products: all PPK isozymes from Ruegeria pomeroyi accept all NDPs similarly and exhibit low NDP selectivity [Ruegeria pomeroyi, Ruegeria pomeroyi ATCC 700808]
Metals and ions: Ca2+ (activates) [Ruegeria pomeroyi]; Ca2+ (activates, best cation) [Ruegeria pomeroyi]; Mg2+ (activates) [Ruegeria pomeroyi]; Mg2+ (activates, best cation) [Ruegeria pomeroyi]; Mn2+ (activates) [Ruegeria pomeroyi]; Mn2+ (activates, best cation) [Ruegeria pomeroyi]; enzyme SPO1727 requires a divalent cation, but shows no specificity, only Co2+ is not accepted, overview [Ruegeria pomeroyi]; isozyme SPO0224 requires a divalent cation, but shows no specificity, only Co2+ is not accepted, overview [Ruegeria pomeroyi]; isozyme SPO125 requires a divalent cation, but shows no specificity, only Co2+ is not accepted, overview [Ruegeria pomeroyi]; Ni2+ (activates) [Ruegeria pomeroyi]; Zn2+ (activates) [Ruegeria pomeroyi]
Inhibitors (-): Co2+ (complete inhibition; complete inhibition; complete inhibition) [Ruegeria pomeroyi]; EDTA (low inhibition; low inhibition) [Ruegeria pomeroyi]
KM: 1.2 mM for GDP (pH 8.0, 30°C, recombinant isozyme PPK2-1) [Ruegeria pomeroyi]; 2.5 mM for ADP (pH 8.0, 30°C, recombinant isozyme PPK2-2) [Ruegeria pomeroyi]; 3.6 mM for UDP (pH 8.0, 30°C, recombinant isozyme PPK2-3) [Ruegeria pomeroyi]
kcat: 4.18 s-1 for GDP (pH 8.0, 30°C, recombinant isozyme PPK2-1) [Ruegeria pomeroyi]; 4.9 s-1 for UDP (pH 8.0, 30°C, recombinant isozyme PPK2-3) [Ruegeria pomeroyi]; 5.22 s-1 for ADP (pH 8.0, 30°C, recombinant isozyme PPK2-2) [Ruegeria pomeroyi]
kcat/KM: 1.37 mM-1 s-1 for UDP (pH 8.0, 30°C, recombinant isozyme PPK2-3) [Ruegeria pomeroyi]; 2.08 mM-1 s-1 for ADP (pH 8.0, 30°C, recombinant isozyme PPK2-2) [Ruegeria pomeroyi]; 3.48 mM-1 s-1 for GDP (pH 8.0, 30°C, recombinant isozyme PPK2-1) [Ruegeria pomeroyi]
Function: evolution (in general, all PPKs are ancient enzymes, and phylogenetic analysis indicates that the polyphosphate degradation process is older than polyphosphate synthesis. Additionally, PPK2 proteins are older than PPK1 enzymes) [Ruegeria pomeroyi]
Subunits: monomer (1 * 34750, recombinant PPK2-3, sequence calculation and SDS-PAGE) [Ruegeria pomeroyi]; monomer (1 * 36720, recombinant PPK2-1, sequence calculation and SDS-PAGE) [Ruegeria pomeroyi]; monomer (1 * 39950, recombinant PPK2-2, sequence calculation and SDS-PAGE) [Ruegeria pomeroyi]
Molecular weight: 34750 Da (calculated from sequence, SDS-PAGE) [Ruegeria pomeroyi]; 36720 Da (calculated from sequence, SDS-PAGE) [Ruegeria pomeroyi]; 39950 Da (calculated from sequence, SDS-PAGE) [Ruegeria pomeroyi]
pH optimum: 8 [Ruegeria pomeroyi]; 8 (optimum 1) [Ruegeria pomeroyi]; 9 [Ruegeria pomeroyi]; 10 (optimum 2) [Ruegeria pomeroyi]
pH range: 5-11 (activity range, profile overview) [Ruegeria pomeroyi]
Temperature optimum: 30 °C (assay at) [Ruegeria pomeroyi]
Cloning: gene SPO0224, DNA and amino acid sequence determination and analysis, recombinant expression of Strep-tagged isozyme PPK2-3 in Escherichia coli strain BL21(DE3)-T1 [Ruegeria pomeroyi]; gene SPO1256, DNA and amino acid sequence determination and analysis, recombinant expression of STrep-tagged isoyzme PPK2-2 in Escherichia coli strain BL21(DE3)-T1 [Ruegeria pomeroyi]; gene SPO1727, DNA and amino acid sequence determination and analysis, recombinant expression of Strep-tagged isozyme PPK2-1 in Escherichia coli strain BL21(DE3)-T1 [Ruegeria pomeroyi]
Purification: recombinant Strep-tagged isozyme PPK2-1 from Escherichia coli strain BL21(DE3) by streptavidin affinity chromatography [Ruegeria pomeroyi]; recombinant Strep-tagged isozyme PPK2-2 from Escherichia coli strain BL21(DE3) by streptavidin affinity chromatography [Ruegeria pomeroyi]; recombinant Strep-tagged isozyme PPK2-3 from Escherichia coli strain BL21(DE3) by streptavidin affinity chromatography [Ruegeria pomeroyi]
Names used: polyphosphate kinase 2 [Ruegeria pomeroyi]; PPK2 [Ruegeria pomeroyi]; PPK2-1 [Ruegeria pomeroyi]; PPK2-2 [Ruegeria pomeroyi]; PPK2-3 [Ruegeria pomeroyi]; SPO0224 [Ruegeria pomeroyi]; SPO1256 [Ruegeria pomeroyi]; SPO1727 [Ruegeria pomeroyi]

Chen, J.; Su, L.; Wang, X.; Zhang, T.; Liu, F.; Chen, H.; Tan, C. Polyphosphate kinase mediates antibiotic tolerance in extraintestinal pathogenic Escherichia coli PCN033 (2016), Front. Microbiol., 7, 724.
Organisms: Escherichia coli, Escherichia coli PCN033
Protein: an extraintestinal pathogenic Escherichia coli strain ExPEC, gene ppk [Escherichia coli, Escherichia coli PCN033]
Inhibitors (-): MIC values of wild-type and mutant strain ExPEC for diverse antibiotics, i.e. beta-lactams cefotaxime, ceftazidime, ampicillin, cefazolin, tazobactam, and ticarcillin, glycopeptide vancomycin, aminoglycosides gentamicin, gentamicin sulfate, amikacin macrolide, erythromycin, quinolones norfloxacin and levofloxacin, sulfonamide trimethoprim, sulfadiazine nitrofurans macrodantin, and lipopeptde polymyxin B, overview. Biofilm-grown DELTAppk and wild-type cells are similarly tolerant and more tolerant than planktonic cells [Escherichia coli]
Function: malfunction (planktonic cells of a ppk knockout strain (DELTAppk) are more susceptible to antibiotics than the wild-type strain, while biofilm-grown DELTAppk cells show similar susceptibility compared to the wild-type and are more tolerant than the planktonic cells. Phenotypes, overview) [Escherichia coli]; physiological function (enzyme PPK is important for the antibiotic stress response during the planktonic growth of extraintestinal pathogenic Escherichia coli) [Escherichia coli]
Source tissue: planktonic cells and cells in a biofilm [Escherichia coli]
Variants: generation of a ppk knockout mutant strain, DELTAppk [Escherichia coli]
Cloning: gene ppk [Escherichia coli]
Application: drug development (the enzyme might be a potential drug target in bacteria) [Escherichia coli]
Names used: PPK [Escherichia coli]

Jyoti Roy, J.; Mondal, S.; Bera, T. Polyphosphate kinase from Leishmania donovani amastigotes: A polyphosphate driven generator of ATP (2014), Int. J. Drug Develop. Res., 6, 159-164.
Organisms: Leishmania donovani, Leishmania donovani MHOM/IN/83/AG83
Protein: stibogluconate-resistant and paromomycin-resistant clone AG83 [Leishmania donovani, Leishmania donovani MHOM/IN/83/AG83]
Natural substrates and products: ADP + (phosphate)n -> ATP + (phosphate)n-1 [Leishmania donovani, Leishmania donovani MHOM/IN/83/AG83]
Substrates and products: GDP + (phosphate)n -> GTP + (phosphate)n-1 [Leishmania donovani, Leishmania donovani MHOM/IN/83/AG83]; maximum PPK activity is observed for wild-type AG83 Leishmania donovani amastigotes when ADP is the phosphate group acceptor from polyphosphate, the activity is 29 times higher than with GDP as phosphate group acceptor from polyphosphate. When AMP is the phosphate group acceptor from polyphosphate, the activity of PPK is 97times less than with ADP, existence of both PPK1 and PPK2 activity is probable in Leishmania donovani amastigotes. ATP formation from AMP shows lowest activity [Leishmania donovani, Leishmania donovani MHOM/IN/83/AG83]
Metals and ions: Mg2+ (required) [Leishmania donovani]
Specific activity: 0.00067 µmol/min/mg (GTP formation from GDP, pH 7.0, 37°C, wild-type clone AG83) [Leishmania donovani]; 0.0012 µmol/min/mg (GTP formation from GDP, pH 7.0, 37°C, SSG-resistant clone AG83) [Leishmania donovani]; 0.00208 µmol/min/mg (GTP formation from GDP, pH 7.0, 37°C, PMM-resistant clone AG83) [Leishmania donovani]; 0.0335 µmol/min/mg (ATP formation from ADP, pH 7.0, 37°C, PMM-resistant clone AG83) [Leishmania donovani]; 0.0369 µmol/min/mg (ATP formation from ADP, pH 7.0, 37°C, SSG-resistant clone AG83) [Leishmania donovani]; 0.0442 µmol/min/mg (ATP formation from ADP, pH 7.0, 37°C, wild-type clone AG83) [Leishmania donovani]
Function: physiological function (substrate level phosphorylation is essential for the survival of amastigote forms of Leishmania donovani) [Leishmania donovani]
Source tissue: amastigote [Leishmania donovani]
pH optimum: 7 (assay at) [Leishmania donovani]
Temperature optimum: 37 °C (assay at) [Leishmania donovani]
Names used: PPK [Leishmania donovani]

Sarabhai, S.; Harjai, K.; Sharma, P.; Capalash, N. Ellagic acid derivatives from Terminalia chebula Retz. increase the susceptibility of Pseudomonas aeruginosa to stress by inhibiting polyphosphate kinase (2015), J. Appl. Microbiol., 118, 817-825.
Organisms: Pseudomonas aeruginosa
Protein: ppk (Q9S646) (gene ppk1, strains MPAO1 and ppk1 mutant PW9825, and clinical strains (P1-P11) from burn and sepsis patients)
Natural substrates and products: ATP + (phosphate)n <=> ADP + (phosphate)n+1
Metals and ions: Mg2+ (required)
Inhibitors (-): ADP (product inhibition); ellagic acid (ellagic acid derivatives from Terminalia chebula increase the susceptibility of Pseudomonas aeruginosa to stress by inhibiting polyphosphate kinase, oveview. Ellagic acid derivatives completely inhibit PPK1 activity at 0.5 mg/ml. Ellagic acid derivatives-treated Pseudomonas aeruginosa cells show marked reduction in polyphosphate granules in cytosol. Ellagic acid derivatives from Terminalia chebula inhibit PPK1 expression and its activity and increase the sensitivity of Pseudomonas aeruginosa to desiccation and oxidative stress while reducing tolerance to piperacillin)
Function: malfunction (Pseudomonas aeruginosa strains wild-type MPAO1 and enzyme-deficient PW9825 survival in oxidative stress, overview); physiological function (polyphosphate kinase 1 plays an important role in virulence, antibiotic resistance and survival under stress conditions)
Expression: down-regulated (ellagic acid derivatives reduce gene ppk1 expression by 93% 0.5 mg/ml. Ellagic acid derivatives-treated Pseudomonas aeruginosa cells show marked reduction in polyphosphate granules in cytosol)
Localisation: cytosol
pH optimum: 7 (assay at)
Temperature optimum: 37 °C (assay at)
Application: drug development (enzyme PPK1 is an attractive therapeutic target to control infections caused by multiple drug resistant Pseudomonas aeruginosa)
Names used: polyphosphate kinase 1; PPK1

Peng, L.; Jiang, Q.; Pan, J.; Deng, C.; Yu, J.; Wu, X.; Huang, S.; Deng, X. Involvement of polyphosphate kinase in virulence and stress tolerance of uropathogenic Proteus mirabilis (2016), Med. Microbiol. Immunol., 205, 97-109.
Organisms: Proteus mirabilis, Proteus mirabilis HI4320
Protein: ppk (B4EY92) (gene ppk) [Proteus mirabilis, Proteus mirabilis HI4320]
Natural substrates and products: ATP + (phosphate)n <=> ADP + (phosphate)n+1 [Proteus mirabilis, Proteus mirabilis HI4320]
Metals and ions: Mg2+ (required) [Proteus mirabilis]
Function: malfunction (the ppk-deficient mutant is deficient in resistance to oxidative, hyperosmotic and heat stress. The swarming and biofilm formation abilities of Proteus mirabilis are also attenuated after the ppk interruption. Negative phenotypes of the ppk mutant can be restored by ppk gene complementation) [Proteus mirabilis]; physiological function (enzyme PPK is an important regulator and plays a crucial role in stress tolerance and virulence in uropathogenic Proteus mirabilis, overview. Gene ppk is required for Proteus mirabilis to invade the bladder) [Proteus mirabilis]
Variants: construction of a ppk gene encoding the PPK insertional mutant in Proteus mirabilis strain HI4320 [Proteus mirabilis]
pH optimum: 7 (assay at) [Proteus mirabilis]
Temperature optimum: 37 °C (assay at) [Proteus mirabilis]
Cloning: gene ppk, subcloning in Escherichia coli strain TOP10 [Proteus mirabilis]
Names used: PPK [Proteus mirabilis]

Shi, T.; Ge, Y.; Zhao, N.; Hu, X.; Yuan, Z. Polyphosphate kinase of Lysinibacillus sphaericus and its effects on accumulation of polyphosphate and bacterial growth (2015), Microbiol. Res., 172, 41-47.
Organisms: Lysinibacillus sphaericus
Protein: B1HP60 (formerly Bacillus sphaericus , gene ppk)
Natural substrates and products: ATP + (phosphate)n <=> ADP + (phosphate)n+1
Metals and ions: Mg2+ (required)
Inhibitors (-): EDTA (complete inhibition)
Function: malfunction (deletion of gene ppk results in a deficiencyin polyphosphate accumulation rather than cell growth in Luria-Bertani medium. The cell growth is evidently retarded and the ilvBHC expression is significantly reduced when the ppk mutant is transferred from LB to limited-amino acid medium. These phenotypes are significantly restored in the ppk-complemented strain); metabolism (PPK is a primary enzyme involved in polyphosphate biosynthesis); physiological function (polyphosphate is essential for cell growth and responses to nutritional stringen-cies and environmental stresses and branched-chain amino acids are useful intracellular signals for bacterial adaption to nutritional environments. Enzyme PPK plays a rolein polyphosphate accumulation and expression of genes involved in branched-chain amino acids biosynthesis)
Variants: construction of a ppk null mutant and the ppk-complemented strain, DELTAppk and DELTAppk (pHT304-ppk)
pH optimum: 7.2 (assay at)
Temperature optimum: 37 °C (assay at)
Cloning: gene ppk, recombinant expression of His6-tagged enzyme in Escherichia coli strain BL21(DE3), subcloning in Escherichia coli strain DH5alpha
Purification: recombinant His6-tagged enzyme from Escherichia coli strain BL21(DE3) by nickel affinity chromatography
Names used: PPK

Sanyal, S.; Banerjee, S.; Banerjee, R.; Mukhopadhyay, J.; Kundu, M. Polyphosphate kinase 1, a central node in the stress response network of Mycobacterium tuberculosis, connects the two-component systems MprAB and SenX3-RegX3 and the extracytoplasmic function sigma factor, sigma E (2013), Microbiology, 159, 2074-2086.
Organisms: Mycobacterium tuberculosis, Mycobacterium tuberculosis H37Rv
Protein: A5YKM2 [Mycobacterium tuberculosis, Mycobacterium tuberculosis H37Rv]
Function: physiological function (polyphosphate kinase 1 is a central node in the stress response network of Mycobacterium tuberculosis, it connects the two-component systems MprAB and SenX3-RegX3 and the extracytoplasmic function sigma factor, sigma E, overview. Role of SigE in ppk1 transcription, while enzyme PPK1 is itself capable of regulating sigE expression via the MprAB TCS, presence of multiple positive feedback loops in this signalling circuit. Gene ppk1 is induced during phosphate limitation in Mycobacterium tuberculosis) [Mycobacterium tuberculosis]
Expression: down-regulated (overexpression of RseA (anti-SigE) attenuates ppk1 expression under phosphate starvation) [Mycobacterium tuberculosis]; up-regulated (the ppk1 promoter of Mycobacterium tuberculosis is activated under phosphate starvation. Role of RseA in the activation of ppk1 transcription under phosphate depletion) [Mycobacterium tuberculosis]
Variants: the ppk1 promoter of Mycobacterium tuberculosis is activated under phosphate starvation. This is attenuated upon deletion of an imperfect palindrome likely representing a binding site for the response regulator RegX3, a component of the two-component system SenX3-RegX3 that responds to phosphate starvation. The activity of the ppk1 promoter is abrogated upon deletion of a putative SigE binding site [Mycobacterium tuberculosis]
Cloning: gene ppk1, the ppk1 promoter of Mycobacterium tuberculosis is activated under phosphate starvation, involvement of SigE in ppk1 transcription, binding of SigE to the ppk1 promoter. Quantitative RT-PCR ppk1 expression analysis. Gene ppk1 in vitro transcription [Mycobacterium tuberculosis]
Names used: polyphosphate kinase 1 [Mycobacterium tuberculosis]; PPK1 [Mycobacterium tuberculosis]

Beassoni, P.R.; Gallarato, L.A.; Boetsch, C.; Garrido, M.N.; Lisa, A.T. Pseudomonas aeruginosa exopolyphosphatase is also a polyphosphate ADP phosphotransferase (2015), Enzyme Res., 2015, 404607 .
Organisms: Pseudomonas aeruginosa
Natural substrates and products: ADP + (phosphate)n -> ATP + (phosphate)n-1
Substrates and products: ADP + polyphosphate25 -> ATP + polyphosphate24; ADP + polyphosphate65 -> ATP + polyphosphate64; paPpx is an exopolyphosphatase (EC 3.6.1.11), and is also a polyphosphate:ADP phosphotransferase, and the active site is the same as that one involved in the hydrolase activity
Metals and ions: Cs+ (activates wild-type, full-length enzyme paPpx(1-506)); K+ (a nonessential activator of paPpx, presence of K+ does not affect the affinity of the enzyme for Mg2+, activates wild-type, full-length enzyme paPpx(1-506). The activity curve obtained with K+ is sigmoid and reaches its maximum activity at concentrations of 80 mM. Km(app)K+ is 42 mM); Mg2+ (required, values of Km(app)Mg2+ in paPpx(1-506) and NpaPpx(1-314) are 0.30 mM and 0.28 mM, respectively. The interaction between paPpx(1-506) and Mg2+ occurs in the N-terminal domain); behavior of the full-length paPpx(1-506) and N-paPpx(1-314) against different concentration of divalent ions such as Mg2+, Zn2+, Ca2+, and Mn2+ as effectors, in presence of a saturating concentration (0.008 mM) for the substrate polyphosphate65. The activation of both enzyme variants by Mg2+ is similar and shows no inhibition at high concentrations of this ion. The activation by Ca2+ and Mn2+ is negligible. Li+ and Na+ have no effects on enzyme activity, while NH4+, K+, Rb+, and Cs+ are activators of paPpx(1-506). Tetramethylammonium is not an activator of paPpx(1-506); NH4+ (activates wild-type, full-length enzyme paPpx(1-506). The activity curve obtained with NH4+ is sigmoid and reaches its maximum activity at concentrations of 30 mM. Km(app)NH4+ is 10 mM); Rb+ (activates wild-type, full-length enzyme paPpx(1-506)); Zn2+ (Zn2+ is able to activate the enzyme only 20% compared to Mg2+)
Activators (+): Dimethylamine (9% activation compared to NH4+); methylamine (28% activation compared to NH4+); trimethylamine (5% activation compared to NH4+)
KM: kinetic analysis of recombinant wild-type and truncated mutant enzymes, polyphosphatase activity (EC 3.6.1.11) and polyphosphate:ADP phosphotransferase activity, overview; 0.00249 mM for polyphosphate65 (pH 8.0, 37°C, full-length enzyme); 0.00311 mM for polyphosphate25 (pH 8.0, 37°C, full-length enzyme); 0.00311 mM for polyphosphate65 (pH 8.0, 37°C, truncated enzyme); 0.00336 mM for polyphosphate25 (pH 8.0, 37°C, truncated enzyme)
kcat: 0.29 s-1 for polyphosphate65 (pH 8.0, 37°C, truncated enzyme); 0.31 s-1 for polyphosphate25 (pH 8.0, 37°C, truncated enzyme); 3.93 s-1 for polyphosphate65 (pH 8.0, 37°C, full-length enzyme); 4.28 s-1 for polyphosphate25 (pH 8.0, 37°C, full-length enzyme)
kcat/KM: 92.3 mM-1 s-1 for polyphosphate25 (pH 8.0, 37°C, truncated enzyme); 93.3 mM-1 s-1 for polyphosphate65 (pH 8.0, 37°C, truncated enzyme); 1376.2 mM-1 s-1 for polyphosphate25 (pH 8.0, 37°C, full-length enzyme); 1578.3 mM-1 s-1 for polyphosphate65 (pH 8.0, 37°C, full-length enzyme)
Specific activity: 15 µmol/min/mg (recombinant truncated enzyme, pH 8.0, 37°C, ATP formation, in presence of 80 mM K+); 20 µmol/min/mg (recombinant full-length enzyme, pH 8.0, 37°C, ATP formation, in presence of 80 mM K+); 26.7 µmol/min/mg (recombinant truncated enzyme, pH 8.0, 37°C, ATP formation, in presence of 25 mM NH4+); 35 µmol/min/mg (recombinant full-length enzyme, pH 8.0, 37°C, ATP formation, in presence of 25 mM NH4+); 645 µmol/min/mg (recombinant truncated enzyme, pH 8.0, 37°C, ATP formation, in presence of 5 mM Mg2+ and 80 mM K+); 655 µmol/min/mg (recombinant truncated enzyme, pH 8.0, 37°C, ATP formation, in presence of 5 mM Mg2+); 715 µmol/min/mg (recombinant truncated enzyme, pH 8.0, 37°C, ATP formation, in presence of 5 mM Mg2+ and 25 mM NH4+); 3126.7 µmol/min/mg (recombinant full-length enzyme, pH 8.0, 37°C, ATP formation, in presence of 5 mM Mg2+ and 80 mM K+); 3150 µmol/min/mg (recombinant full-length enzyme, pH 8.0, 37°C, ATP formation, in presence of 5 mM Mg2+ and 25 mM NH4+); 3223.3 µmol/min/mg (recombinant full-length enzyme, pH 8.0, 37°C, ATP formation, in presence of 5 mM Mg2+)
Function: homology structural model of full-length paPpx, in closed conformation, and of the N-terminal domain of paPpx in an open state, constructed by comparative modeling, molecular dynamic simulations, overview. Docking study with bound metals and/or ADP defining the N-paPpx(1-314) model in open conformation as receptor, docking with polyphosphate and ADP. Enzyme electrostatic potential calculations. A model of the paPpx N-terminal domain in complex with a polyP chain of 7 residues long and a molecule of ADP explains the phosphotransferase activity through docking techniques, overview
Variants: construction of a truncated enzyme mutants comprising amino acid residues 1-314 of 506 (N-paPpx(1-314)), or residues 1-303 (N-paPpx(1-303)), or residues 315-506 (C-paPpx(315-506)) of paPpx, amplified from Pseudomonas aeruginosa wild-type strain PAO1 chromosomal DNA through PCR. Only paPpx(1-506) and N-paPpx(1-314) are enzymatically active, while C-paPpx(315-506) lacks enzymatic activity
Subunits: x * 56419, sequence calculation, wild-type, full-length enzyme
pH optimum: 8 (assay at)
Temperature optimum: 37 °C (assay at)
Cloning: gene ppx, recombinant expression of N-terminally His6-tagged wild-type and mutant enzymes in Escherichia coli strains XL10-Gold and BL21-CodonPlus
Purification: recombinant His6-tagged wild-type and mutant enzymes from Escherichia coli strain BL21-CodonPlus by nickel affinity chromatography, dialysis, tag cleavage through thrombin, and again dialysis
Names used: cf. EC 3.6.1.11; paPpx; polyphosphate: ADP phosphotransferase; polyphosphate:ADP phosphotransferase